MNXR131517: Xaa-Pro dipeptidase

Reaction: L-proline + prolinol = Pro-Hyp + H2O
Not balanced or not checked.
EC numbers: 3.4.13.9 (Xaa-Pro dipeptidase)

The same reaction in each source database:
- SABIO-RK 12814: H2O + Pro-Hyp = Proline + Hydroxyproline
